an N(3)-methylcytidine in mRNA (cpd42944) in ModelSEED biochemistry

Formed in:
- S-Adenosyl-L-methionine + a cytidine in mRNA <=> S-Adenosyl-homocysteine + H+ + an N(3)-methylcytidine in mRNA (rxn54959)
Consumed in:
- O2 + 2-Oxoglutarate + an N(3)-methylcytidine in mRNA <=> CO2 + Succinate + Formaldehyde + a cytidine in mRNA (rxn54960)